MNXR177033: RXN-7909.c

Reaction: NADH (MNXM10) + H(+) (MNXM1) + L-erythro-7,8-dihydrobiopterin (MNXM723641) = (6R)-5,6,7,8-tetrahydrobiopterin (MNXM725468) + NAD(+) (MNXM8)
Mass and charge balanced.
EC numbers: 1.5.1.34 (6,7-dihydropteridine reductase)

The same reaction in each source database:
- ModelSEED rxn24516 (RXN-7909.c): NAD + TETRA-H-BIOPTERIN = NADH + H+ + BIOPTERIN
